Wnt signaling pathway
Medulloblastoma: Molecular Genetics and Animal Models. Corey Raffel. Neoplasia. 2004 Jul;6(4):310-322. PMC1502113, F5

The wnt signaling pathway. Binding of wnt to its receptor, frizzled, leads ultimately to translation of β-catenin and Tcf into the nucleus, resulting in transcription of genes controlled by this transactivator. The large complex involved in regulating free cytoplasmic concentrations of β-catenin contains axin1 and axin2, APC, and GSK-3β. Phosphorylation of β-catenin by GSK-3β in the complex leads to degradation of β-catenin by the ubiquitin system.
